Molecular imprinting as a signal activation mechanism of the viral RNA sensor RIG-I
Molecular imprinting as a signal activation mechanism of the viral RNA sensor RIG-I. Bin Wu, et al. Mol Cell. ;55(4):511-523. PMC4142144, F7

Upon encountering viral dsRNA with 5′ ppp and blunt end, the RNA binding domain (helicase-CTD) of RIG-I forms filamentous oligomers along the length of dsRNA in an ATP-dependent manner (). This filament formation brings together 2CARDs into proximity, and induces tetramerization of 2CARD while being tethered to the core filament via a 50 aa flexible linker (). Tetramerization of 2CARD may also be induced by K63-Ubn, which stabilizes the 2CARD tetramer by bridging between adjacent 2CARDs and wrapping around the tetramer (). The 2CARD tetramer resembles the lock-washer (helical ring) structure, which serves as a helical template that nucleates the MAVS CARD filament. MAVS CARD is anchored to the mitochondrial outer membrane via a ~400 aa long linker, which contains the TRAF binding sites. Filament formation of MAVS CARD would bring together multiple TRAF binding sites into proximity, which appears to be important for efficient recruitment of TRAF molecules and activation of further downstream signaling pathway (; ).

Automatic matches of the figure's words to Homo sapiens gene names (unchecked): MAVS, TRAF5, TRAF6, TRAF1, TRAF4, TRAF3, TRAF7, TRAF2
